Reaction: NAD+ + Coenzyme A + 2-Oxoglutarate <-> NADH + H+ + CO2 + Succinyl-CoA (SABIO-RK) (part 2 of 2)

Solanum tuberosum: oxoglutarate dehydrogenase (succinyl-transferring) (EC 1.2.4.2), P81895. Source: Comparison of the Kinetic Behavior toward Pyridine Nucleotides of NAD-Linked Dehydrogenases from Plant Mitochondria (PMID 16667685).
  - forward direction; tissue tuber; cofactor Thiamine diphosphate; rate law Competitive product inhibition; pH 7, 25 °C; concentration(Thiamine diphosphate) 0.0004 M, concentration(2-Oxoglutarate) 0.02 M, Ki(NADH) 3e-05 ± 5e-06 M, Km(NAD+) 0.0003 ± 1e-05 M, concentration(Coenzyme A) 0.0004 M
Solanum tuberosum: dihydrolipoyl dehydrogenase (EC 1.2.4.2 2.3.1.61 1.8.1.4), P81895, P81896, P80503. Source: A comparative study of the regulation of Ca2+ of the activities of the 2-oxoglutarate dehydrogenase complex and NAD+-isocitrate dehydrogenase from a variety of sources (PMID 7032511).
  - forward direction; rate law Michaelis-Menten; pH 7, 30 °C; Vmax 3.65e-06 ± 2.333e-07 mol s^-1 g^-1, Km(2-Oxoglutarate) 7.85e-05 ± 6.3e-06 M, Hill coefficient(2-Oxoglutarate) 1
  - forward direction; activated by Ca2+; rate law Michaelis-Menten; pH 7, 30 °C; Hill coefficient(2-Oxoglutarate) 1, Km(2-Oxoglutarate) 8.12e-05 ± 8.1e-06 M, concentration(Ca2+) 3e-05 M
Sus scrofa: dihydrolipoyl dehydrogenase (EC 1.2.4.2 2.3.1.61 1.8.1.4). Source: The effects of calcium ions and adenine nucleotides on the activity of pig heart 2-oxoglutarate dehydrogenase complex (PMID 39549).
  - forward direction; tissue heart; cofactor Thiamine diphosphate; rate law Michaelis-Menten; pH 7, 30 °C; concentration(NAD+) 0.001 M, concentration(Coenzyme A) 0.00025 M, Km(2-Oxoglutarate) 0.0002 M, concentration(Thiamine diphosphate) 0.001 M
  - forward direction; tissue heart; inhibited by Ethylenediaminetetraacetic acid; cofactor Thiamine diphosphate; concentration(Coenzyme A) 0.00025 M, concentration(EDTA) 0 to 0.005 M, concentration(Thiamine diphosphate) 0.001 M, concentration(NAD+) 0.001 M, concentration(2-Oxoglutarate) 0.0002 M, IC50(EDTA) 2e-05 M
  - forward direction; tissue heart; inhibited by EGTA; cofactor Thiamine diphosphate; IC50(EGTA) 5e-05 M, concentration(NAD+) 0.001 M, concentration(Thiamine diphosphate) 0.001 M, concentration(2-Oxoglutarate) 0.0002 M, concentration(Coenzyme A) 0.00025 M, concentration(EGTA) 0 to 0.005 M
  - forward direction; tissue heart; inhibited by EGTA; cofactor Thiamine diphosphate; rate law Michaelis-Menten; pH 6.8, 30 °C; Km(2-Oxoglutarate) 0.0012 M, concentration(EGTA) 0.005 M, concentration(Coenzyme A) 0.00025 M, concentration(2-Oxoglutarate) 0 to 0.01 M, Vmax 0.00018 mol s^-1 g^-1, concentration(NAD+) 0.001 M, concentration(Thiamine diphosphate) 0.001 M
  - forward direction; tissue heart; inhibited by EGTA; cofactor Ca2+, Thiamine diphosphate; rate law Michaelis-Menten; pH 6.8, 30 °C; Km(2-Oxoglutarate) 0.00015 M, Vmax 0.00018 mol s^-1 g^-1, concentration(NAD+) 0.001 M, concentration(2-Oxoglutarate) 0 to 0.01 M, concentration(EGTA) 0.005 M, concentration(Ca2+) 0.005 M, concentration(Coenzyme A) 0.00025 M, concentration(Thiamine diphosphate) 0.001 M
  - forward direction; tissue heart; activated by Ca2+; cofactor Thiamine diphosphate, Mg2+; rate law Michaelis-Menten; pH 7, 30 °C; concentration(Coenzyme A) 0.00025 M, concentration(NAD+) 0.001 M, concentration(Thiamine diphosphate) 0.001 M, Vmax 0.0001865 ± 5.5e-06 mol s^-1 g^-1, Km(2-Oxoglutarate) 0.0025 ± 0.0003 M, concentration(Mg2+) 0.001 M, concentration(2-Oxoglutarate) 0 to 0.01 M, concentration(Ca2+) 0 to 1e-09 M
  - forward direction; tissue heart; activated by Ca2+; cofactor Thiamine diphosphate, Mg2+; rate law Michaelis-Menten; pH 7, 30 °C; Km(2-Oxoglutarate) 0.00098 ± 0.00011 M, concentration(Thiamine diphosphate) 0.001 M, concentration(2-Oxoglutarate) 0 to 0.01 M, concentration(NAD+) 0.001 M, concentration(Coenzyme A) 0.00025 M, concentration(Mg2+) 0.001 M, concentration(Ca2+) 3.14e-07 M, Vmax 0.0001748 ± 4.167e-06 mol s^-1 g^-1
  - forward direction; tissue heart; activated by Ca2+; cofactor Thiamine diphosphate, Mg2+; rate law Michaelis-Menten; pH 7, 30 °C; concentration(Thiamine diphosphate) 0.001 M, concentration(Coenzyme A) 0.00025 M, concentration(2-Oxoglutarate) 0 to 0.01 M, concentration(Mg2+) 0.001 M, Km(2-Oxoglutarate) 0.00065 ± 9e-05 M, concentration(NAD+) 0.001 M, Vmax 0.000177 ± 5.667e-06 mol s^-1 g^-1, concentration(Ca2+) 5.01e-07 M
  - forward direction; tissue heart; activated by Ca2+; cofactor Thiamine diphosphate, Mg2+; rate law Michaelis-Menten; pH 7, 30 °C; concentration(Ca2+) 1.93e-06 M, Km(2-Oxoglutarate) 0.00031 ± 4e-05 M, Vmax 0.0001743 ± 4.5e-06 mol s^-1 g^-1, concentration(Mg2+) 0.001 M, concentration(Coenzyme A) 0.00025 M, concentration(Thiamine diphosphate) 0.001 M, concentration(2-Oxoglutarate) 0 to 0.01 M, concentration(NAD+) 0.001 M
  - forward direction; tissue heart; activated by Ca2+; cofactor Thiamine diphosphate, Mg2+; rate law Michaelis-Menten; pH 7, 30 °C; concentration(Ca2+) 3.27e-05 M, concentration(Thiamine diphosphate) 0.001 M, concentration(Coenzyme A) 0.00025 M, concentration(NAD+) 0.001 M, Km(2-Oxoglutarate) 0.00016 ± 1e-05 M, concentration(2-Oxoglutarate) 0 to 0.01 M, Vmax 0.0001723 ± 2.167e-06 mol s^-1 g^-1, concentration(Mg2+) 0.001 M
  - forward direction; tissue heart; cofactor Thiamine diphosphate, Ca2+; rate law Michaelis-Menten; pH 7, 30 °C; concentration(2-Oxoglutarate) 0.0001 M, concentration(Thiamine diphosphate) 0.001 M, Km(Ca2+) 1.03e-06 ± 1e-07 M, concentration(Coenzyme A) 0.00025 M, concentration(NAD+) 0.001 M
  - forward direction; tissue heart; cofactor Thiamine diphosphate, Strontium; rate law Michaelis-Menten; pH 7, 30 °C; Km(Strontium) 1.51e-05 ± 1.34e-06 M, concentration(Coenzyme A) 0.00025 M, concentration(NAD+) 0.001 M, concentration(Thiamine diphosphate) 0.001 M, concentration(2-Oxoglutarate) 0.0001 M
  - forward direction; tissue heart; activated by Ca2+; cofactor Mg2+, Thiamine diphosphate; rate law Michaelis-Menten; pH 7, 30 °C; Km(NAD+) 6.12e-05 ± 4.7e-06 M, concentration(Mg2+) 0.001 M, concentration(Coenzyme A) 0.00025 M, concentration(Thiamine diphosphate) 0.001 M, concentration(Ca2+) 0 to 1e-09 M
  - forward direction; tissue heart; activated by Ca2+; cofactor Mg2+, Thiamine diphosphate; rate law Michaelis-Menten; pH 7, 30 °C; Km(NAD+) 6.19e-05 ± 5.3e-06 M, concentration(Mg2+) 0.001 M, concentration(Coenzyme A) 0.00025 M, concentration(Thiamine diphosphate) 0.001 M, concentration(Ca2+) 3.3e-05 M
  - forward direction; tissue heart; activated by Ca2+; inhibited by ATP; cofactor Mg2+, Thiamine diphosphate; concentration(Ca2+) 1e-05 to 3.3e-05 M, concentration(Mg2+) 0.001 M, IC50(ATP) 0.0001 M, concentration(2-Oxoglutarate) 0.0001 M, concentration(Coenzyme A) 0.00025 M, concentration(NAD+) 0.001 M, concentration(ATP) 0 to 0.0015 M, concentration(Thiamine diphosphate) 0.001 M
  - forward direction; tissue heart; activated by Ca2+; inhibited by ATP; cofactor Thiamine diphosphate, Mg2+; concentration(ATP) 0 to 0.005 M, IC50(ATP) 0.0001 M, concentration(Thiamine diphosphate) 0.001 M, concentration(Coenzyme A) 0.00025 M, concentration(Mg2+) 0.001 M, concentration(2-Oxoglutarate) 0.002 M, concentration(NAD+) 0.001 M, concentration(Ca2+) 0 to 1e-09 M
  - forward direction; tissue heart; activated by ADP, Ca2+; cofactor Thiamine diphosphate, Mg2+; EC50(ADP) 0.0001 M, concentration(Thiamine diphosphate) 0.001 M, concentration(Ca2+) 1e-05 to 3.3e-05 M, concentration(NAD+) 0.001 M, concentration(2-Oxoglutarate) 0.0001 M, concentration(Coenzyme A) 0.00025 M, concentration(Mg2+) 0.001 M, concentration(ADP) 0 to 0.0015 M
  - forward direction; tissue heart; activated by ADP, Ca2+; cofactor Mg2+, Thiamine diphosphate; concentration(2-Oxoglutarate) 0.002 M, EC50(ADP) 0.0001 M, concentration(NAD+) 0.001 M, concentration(Thiamine diphosphate) 0.001 M, concentration(Mg2+) 0.001 M, concentration(ADP) 0 to 0.005 M, concentration(Ca2+) 0 to 1e-09 M, concentration(Coenzyme A) 0.00025 M
  - forward direction; tissue heart; activated by Ca2+; inhibited by ATP; cofactor Thiamine diphosphate, Mg2+; rate law Michaelis-Menten; pH 7.2, 30 °C; concentration(Thiamine diphosphate) 0.001 M, concentration(NAD+) 0.001 M, concentration(Coenzyme A) 0.00025 M, Vmax 0.0001867 ± 1.5e-05 mol s^-1 g^-1, Km(2-Oxoglutarate) 0.0245 ± 0.0042 M, concentration(Ca2+) 0 to 1e-09 M, concentration(Mg2+) 0.001 M, concentration(ATP) 0.0015 M
  - forward direction; tissue heart; activated by Ca2+; cofactor Mg2+, Thiamine diphosphate; rate law Michaelis-Menten; pH 7.2, 30 °C; concentration(Mg2+) 0.001 M, concentration(Thiamine diphosphate) 0.001 M, concentration(NAD+) 0.001 M, concentration(Coenzyme A) 0.00025 M, Vmax 0.0001767 ± 1.333e-05 mol s^-1 g^-1, Km(2-Oxoglutarate) 0.0086 ± 0.0016 M, concentration(Ca2+) 0 to 1e-09 M
  - forward direction; tissue heart; activated by ADP, Ca2+; cofactor Mg2+, Thiamine diphosphate; rate law Michaelis-Menten; pH 7.2, 30 °C; Km(2-Oxoglutarate) 0.00084 ± 0.00013 M, concentration(Ca2+) 0 to 1e-09 M, concentration(ADP) 0.0015 M, concentration(Coenzyme A) 0.00025 M, Vmax 0.000185 ± 6.667e-06 mol s^-1 g^-1, concentration(NAD+) 0.001 M, concentration(Thiamine diphosphate) 0.001 M, concentration(Mg2+) 0.001 M
  - forward direction; tissue heart; activated by Ca2+; inhibited by ATP; cofactor Mg2+, Thiamine diphosphate; rate law Michaelis-Menten; pH 7.2, 30 °C; Km(2-Oxoglutarate) 0.00079 ± 0.0001 M, concentration(NAD+) 0.001 M, concentration(Coenzyme A) 0.00025 M, Vmax 0.0001783 ± 5e-06 mol s^-1 g^-1, concentration(Ca2+) 1e-05 to 3.3e-05 M, concentration(Mg2+) 0.001 M, concentration(Thiamine diphosphate) 0.001 M, concentration(ATP) 0.0015 M
  - forward direction; tissue heart; activated by Ca2+; cofactor Mg2+, Thiamine diphosphate; rate law Michaelis-Menten; pH 7.2, 30 °C; Vmax 0.0001783 ± 6.667e-06 mol s^-1 g^-1, concentration(Ca2+) 1e-05 to 3.3e-05 M, concentration(Thiamine diphosphate) 0.001 M, concentration(NAD+) 0.001 M, Km(2-Oxoglutarate) 0.00034 ± 5e-05 M, concentration(Mg2+) 0.001 M, concentration(Coenzyme A) 0.00025 M
  - forward direction; tissue heart; activated by ADP, Ca2+; cofactor Thiamine diphosphate, Mg2+; rate law Michaelis-Menten; pH 7.2, 30 °C; concentration(ADP) 0.0015 M, concentration(Mg2+) 0.001 M, concentration(Thiamine diphosphate) 0.001 M, concentration(Ca2+) 1e-05 to 3.3e-05 M, Vmax 0.000175 ± 5e-06 mol s^-1 g^-1, concentration(Coenzyme A) 0.00025 M, Km(2-Oxoglutarate) 7.5e-05 ± 1.1e-05 M, concentration(NAD+) 0.001 M
  - forward direction; tissue heart; cofactor Ca2+, Thiamine diphosphate; rate law Michaelis-Menten; pH 7, 30 °C; concentration(2-Oxoglutarate) 5e-05 M, concentration(Coenzyme A) 0.00025 M, concentration(Thiamine diphosphate) 0.001 M, Km(Ca2+) 9.7e-07 M, concentration(NAD+) 0.001 M
  - forward direction; tissue heart; cofactor Ca2+, Thiamine diphosphate; rate law Michaelis-Menten; pH 7, 30 °C; Km(Ca2+) 1.2e-06 M, concentration(NAD+) 0.001 M, concentration(Thiamine diphosphate) 0.001 M, concentration(2-Oxoglutarate) 0.0001 M, concentration(Coenzyme A) 0.00025 M
  - forward direction; tissue heart; cofactor Thiamine diphosphate, Ca2+; rate law Michaelis-Menten; pH 7, 30 °C; concentration(Coenzyme A) 0.00025 M, concentration(Thiamine diphosphate) 0.001 M, concentration(NAD+) 0.001 M, Km(Ca2+) 1.04e-06 M, concentration(2-Oxoglutarate) 0.0002 M
  - forward direction; tissue heart; cofactor Ca2+, Thiamine diphosphate; rate law Michaelis-Menten; pH 7, 30 °C; concentration(Coenzyme A) 0.00025 M, concentration(NAD+) 0.001 M, concentration(Thiamine diphosphate) 0.001 M, concentration(2-Oxoglutarate) 0.001 M, Km(Ca2+) 9.4e-07 M
  - forward direction; tissue heart; activated by Ca2+; cofactor Thiamine diphosphate, Mg2+; concentration(Ca2+) 2e-05 to 4e-05 M, concentration(Coenzyme A) 0.00025 M, concentration(NAD+) 0.001 M, concentration(Thiamine diphosphate) 0.001 M, concentration(2-Oxoglutarate) 0.025 M, Vmax 0.0001717 mol s^-1 g^-1, concentration(Mg2+) 0.001 M
  - forward direction; tissue heart; activated by Ca2+; cofactor Thiamine diphosphate, Mg2+; rate law Michaelis-Menten; pH 7.2, 30 °C; concentration(2-Oxoglutarate) 0.025 M, Vmax 0.0001883 mol s^-1 g^-1, concentration(NAD+) 0.001 M, concentration(Coenzyme A) 0.00025 M, Km(2-Oxoglutarate) 0.0003 M, concentration(Mg2+) 0.001 M, concentration(Thiamine diphosphate) 0.001 M, concentration(Ca2+) 2e-05 to 4e-05 M
  - forward direction; tissue heart; activated by Ca2+; cofactor Mg2+, Thiamine diphosphate; concentration(Ca2+) 2e-05 to 4e-05 M, concentration(2-Oxoglutarate) 0.025 M, concentration(NAD+) 0.001 M, Vmax 0.0001833 mol s^-1 g^-1, concentration(Coenzyme A) 0.00025 M, concentration(Mg2+) 0.001 M, concentration(Thiamine diphosphate) 0.001 M
  - forward direction; tissue heart; activated by Ca2+; cofactor Thiamine diphosphate, Mg2+; rate law Michaelis-Menten; pH 6.8, 30 °C; concentration(Ca2+) 2e-05 to 4e-05 M, concentration(Thiamine diphosphate) 0.001 M, Vmax 0.0001733 mol s^-1 g^-1, concentration(NAD+) 0.001 M, concentration(Mg2+) 0.001 M, concentration(2-Oxoglutarate) 0.025 M, Km(2-Oxoglutarate) 8e-05 M, concentration(Coenzyme A) 0.00025 M
  - forward direction; tissue heart; activated by Ca2+; cofactor Mg2+, Thiamine diphosphate; concentration(Mg2+) 0.001 M, concentration(NAD+) 0.001 M, Vmax 0.000165 mol s^-1 g^-1, concentration(Coenzyme A) 0.00025 M, concentration(2-Oxoglutarate) 0.025 M, concentration(Ca2+) 2e-05 to 4e-05 M, concentration(Thiamine diphosphate) 0.001 M
  - forward direction; tissue heart; cofactor Thiamine diphosphate, Mg2+; concentration(Mg2+) 0.001 M, Vmax 0.0001617 mol s^-1 g^-1, concentration(Coenzyme A) 0.00025 M, concentration(Thiamine diphosphate) 0.001 M, concentration(2-Oxoglutarate) 0.025 M, concentration(NAD+) 0.001 M
  - forward direction; tissue heart; cofactor Thiamine diphosphate, Mg2+; Vmax 0.000185 mol s^-1 g^-1, concentration(Mg2+) 0.001 M, concentration(Coenzyme A) 0.00025 M, concentration(2-Oxoglutarate) 0.025 M, concentration(Thiamine diphosphate) 0.001 M, concentration(NAD+) 0.001 M
  - forward direction; tissue heart; cofactor Mg2+, Thiamine diphosphate; concentration(2-Oxoglutarate) 0.025 M, concentration(Coenzyme A) 0.00025 M, concentration(Thiamine diphosphate) 0.001 M, concentration(Mg2+) 0.001 M, concentration(NAD+) 0.001 M, Vmax 0.0001817 mol s^-1 g^-1
  - forward direction; tissue heart; cofactor Thiamine diphosphate, Mg2+; concentration(Mg2+) 0.001 M, concentration(Thiamine diphosphate) 0.001 M, concentration(Coenzyme A) 0.00025 M, Vmax 0.0001733 mol s^-1 g^-1, concentration(2-Oxoglutarate) 0.025 M, concentration(NAD+) 0.001 M
  - forward direction; tissue heart; cofactor Mg2+, Thiamine diphosphate; concentration(2-Oxoglutarate) 0.025 M, concentration(Mg2+) 0.001 M, concentration(Coenzyme A) 0.00025 M, concentration(Thiamine diphosphate) 0.001 M, Vmax 0.00016 mol s^-1 g^-1, concentration(NAD+) 0.001 M
Sus scrofa: dihydrolipoyl dehydrogenase (EC 1.2.4.2 2.3.1.61 1.8.1.4), OGDH (F1SSH8). Source: Regulation of mitochondrial alpha-ketoglutarate metabolism by product inhibition at alpha-ketoglutarate dehydrogenase (PMID 4361738).
  - forward direction; tissue heart; rate law Competitive product inhibition; pH 7.2, 22 °C; Ki(Succinyl-CoA) 6.9e-06 ± 1.3e-06 M, concentration(2-Oxoglutarate) 0.0015 M, Km(Coenzyme A) 2.7e-06 ± 1e-07 M, concentration(NAD+) 0.000366 M
  - forward direction; tissue heart; rate law Competitive product inhibition; pH 7.2, 22 °C; Ki(Succinyl-CoA) 2.7e-06 ± 1e-07 M, concentration(2-Oxoglutarate) 0.0015 M, concentration(NAD+) 1.6e-05 M, Km(Coenzyme A) 1.8e-06 ± 2e-07 M
  - forward direction; tissue heart; rate law Competitive product inhibition; pH 7.2, 22 °C; Ki(Succinyl-CoA) 3.9e-06 ± 1.6e-06 M, concentration(NAD+) 1.6e-05 M, Km(Coenzyme A) 1.3e-06 M, concentration(2-Oxoglutarate) 0.0015 M, concentration(NADH) 4.5e-06 M
  - forward direction; tissue heart; rate law Noncompetitive product inhibition; pH 7.2, 22 °C; Km(NAD+) 2.1e-05 ± 3e-06 M, Ki(NADH) 4.5e-06 ± 5e-07 M, concentration(NADH) 0 to 2e-05 M, concentration(2-Oxoglutarate) 0.0025 M, concentration(Coenzyme A) 6e-05 M
  - forward direction; tissue heart; rate law Noncompetitive product inhibition; pH 7.2, 22 °C; concentration(NADH) 0 to 1.84e-05 M, Ki(NADH) 1.27e-05 ± 9e-07 M, concentration(Coenzyme A) 6e-05 M, concentration(NAD+) 0.0004 M
Sus scrofa: dihydrolipoyl dehydrogenase (EC 1.2.4.2 2.3.1.61 1.8.1.4), OGDH (F1SSH8). Source: Mammalian alpha-keto acid dehydrogenase complexes. IV. Substrate specificities and kinetic properties of the pig heart pyruvate and 2-oxyoglutarate dehydrogenase complexes (PMID 5812959).
  - forward direction; tissue heart muscle; inhibited by alpha-Ketovaline; cofactor Thiamine diphosphate, Ca2+; rate law Mixed inhibition; 25 °C; concentration(NAD+) 0.0003 M, concentration(Coenzyme A) 4e-05 M, concentration(Ca2+) 0.0005 M, Ki(alpha-Ketovaline) 0.0023 M
  - forward direction; tissue heart muscle; inhibited by 3-Methyl-2-oxopentanoate; cofactor Thiamine diphosphate, Ca2+; rate law Mixed inhibition; 25 °C; concentration(Ca2+) 0.0005 M, concentration(NAD+) 0.0003 M, concentration(Coenzyme A) 4e-05 M, Ki(3-Methyl-2-oxopentanoate) 0.014 M
  - forward direction; tissue heart muscle; inhibited by 4-Methyl-2-oxopentanoate; cofactor Thiamine diphosphate, Ca2+; rate law Mixed inhibition; 25 °C; concentration(NAD+) 0.0003 M, concentration(Ca2+) 0.0005 M, Ki(4-Methyl-2-oxopentanoate) 0.0034 M, concentration(Coenzyme A) 4e-05 M
  - forward direction; tissue heart muscle; cofactor Thiamine diphosphate, Ca2+; 25 °C; concentration(Coenzyme A) 4e-05 M, concentration(NAD+) 0.0003 M, Km(2-Oxoglutarate) 0.00011 M, concentration(Ca2+) 0.0005 M
Sus scrofa: dihydrolipoyl dehydrogenase (EC 1.2.4.2 2.3.1.61 1.8.1.4), OGDH (F1SSH8). Source: Mammalian alpha-keto acid dehydrogenase complexes. II. An improved procedure for the preparation of 2-oxoglutarate dehydrogenase complex from pig heart muscle (PMID 6020442).
  - forward direction; tissue heart muscle; cofactor Ca2+, Thiamine diphosphate; 25 °C; concentration(Ca2+) 0.00025 M, Km(2-Oxoglutarate) 0.00011 M, concentration(NAD+) 0.00015 M, concentration(Coenzyme A) 4e-05 M
Sus scrofa: dihydrolipoyl dehydrogenase (EC 1.2.4.2 2.3.1.61 1.8.1.4), DLST (Q9N0F1), DLD (P09623). Source: Evidence for the identity and some comparative properties of alpha-ketoglutarate and 2-keto-4-hydroxyglutarate dehydrogenase activity (PMID 6985904).
  - forward direction; tissue heart; pH 7.4, 25 °C; concentration(unknown compound) 0.004 mg/ml, Km(2-Oxoglutarate) 0.000117 M, concentration(2-Oxoglutarate) 5e-05 to 0.0004 M, concentration(NAD+) 0.000333 M, concentration(Coenzyme A) 5e-05 M
  - forward direction; tissue heart; inhibited by Glyoxylate; rate law Noncompetitive inhibition; pH 7.4, 25 °C; concentration(2-Oxoglutarate) 5e-05 to 0.0004 M, concentration(NAD+) 0.000333 M, concentration(Glyoxylate) 0 to 0.002 M, Ki(Glyoxylate) 0.00164 M, concentration(Coenzyme A) 5e-05 M, concentration(unknown compound) 0.004 mg/ml
Teladorsagia circumcincta: oxoglutarate dehydrogenase (succinyl-transferring) (EC 1.2.4.2). Source: The tricarboxylic acid cycle in L? Teladorsagia circumcincta: metabolism of acetyl CoA to succinyl CoA (PMID 21320492).
  - forward direction; tissue larva; rate law Michaelis-Menten; pH 7, 30 °C; Km(2-Oxoglutarate) 0.0002 ± 6e-05 M, Vmax 1.167e-07 ± 1.667e-08 mol s^-1 g^-1, concentration(Coenzyme A) 0.001 M, concentration(NAD+) 0.002 M, Vmax/Km(2-Oxoglutarate) 0.0005833 l g^-1 s^-1, concentration(2-Oxoglutarate) 3.3e-05 to 0.0033 M
  - forward direction; tissue larva; rate law Michaelis-Menten; pH 7, 30 °C; Vmax 1.167e-07 ± 1.667e-08 mol s^-1 g^-1, concentration(NAD+) 1e-05 to 0.002 M, Km(NAD+) 0.00022 ± 2e-05 M, concentration(2-Oxoglutarate) 0.005 M, concentration(Coenzyme A) 0.001 M
Xenopus laevis: dihydrolipoyl dehydrogenase (EC 1.2.4.2 2.3.1.61 1.8.1.4), ogdh (Q6P6Z8). Source: A comparative study of the regulation of Ca2+ of the activities of the 2-oxoglutarate dehydrogenase complex and NAD+-isocitrate dehydrogenase from a variety of sources (PMID 7032511).
  - forward direction; tissue heart; rate law Michaelis-Menten; pH 7, 30 °C; Km(2-Oxoglutarate) 7.89e-05 ± 2.9e-06 M, Hill coefficient(2-Oxoglutarate) 1, Vmax 2.567e-06 ± 2e-07 mol s^-1 g^-1
  - forward direction; tissue heart; activated by Ca2+; rate law Michaelis-Menten; pH 7, 30 °C; Hill coefficient(2-Oxoglutarate) 1, concentration(Ca2+) 3e-05 M, Km(2-Oxoglutarate) 1.52e-05 ± 1.6e-06 M
  - forward direction; tissue heart; activated by Ca2+; rate law Activation; pH 7, 30 °C; Activation constant(Ca2+) 3.1e-07 ± 3e-08 M